# Phospholemman/SIMP/Viroporin (PSV) Superfamily (Transporter Classification Database)

The members of this superfamily are small proteins with a single TMS, although in a few members this TMS is internally duplicated to give 2 TMS proteins. They function as channels and auxiliary transport proteins.
1.A.27 - The Phospholemman (PLM) Family
1.A.95 - The Ephemerovirus Viroporin (EVVP) Family
1.A.100 - The Rhabdoviridae Putative Viroporin, U5 (RV-U5) Family
1.A.113 - The Small Integral Membrane Protein (SIMP) Family